MNXR122362: reaction in the MetaNetX namespace

Reaction: dehydroabietadiene-diol (MNXM11313) + an oxidized flavin (MNXM729100) + H2O (WATER) = a reduced flavin (MNXM728238) + O2 (MNXM735438) + dehydroabietadienol (MNXM738350)
Not balanced or not checked.
Compounds:
- dehydroabietadiene-diol (MNXM11313; metacycM:CPD-8723), C20H30O2, charge 0, SMILES CC(C)C1=CC=C2C(=C1)CCC1[C@](C)(C(O)O)CCC[C@]21C
- an oxidized flavin (MNXM729100; chebi:60531), C12H8N4O2*, charge -1, SMILES [*]N1C2=CC(C)=C(C)C=C2N=C2C(=O)[N-]C(=O)N=C21
- H2O (WATER; mnx:WATER), H2O, charge 0, SMILES [H]O[H]
- a reduced flavin (MNXM728238; chebi:62787), C12H11N4O2*, charge 0, SMILES [*]N1C2=CC(C)=C(C)C=C2NC2=C1NC(=O)NC2=O
- O2 (MNXM735438; chebi:15379), O2, charge 0, SMILES O=O
- dehydroabietadienol (MNXM738350; metacycM:CPD-8722), C20H30O, charge 0, SMILES CC(C)C1=CC=C2C(=C1)CCC1[C@](C)(CO)CCC[C@]21C

The same reaction in each source database:
- MetaCyc RXN-8532: dehydroabietadienol + a reduced [NADPH-hemoprotein reductase] + dioxygen => dehydroabietadiene-diol + an oxidized [NADPH-hemoprotein reductase] + H2O
